Glyoxylate and dicarboxylate metabolism in Solanum tuberosum (Potato)

Class: Carbohydrate metabolism

Member: Aconitate hydratase, cytoplasmic, UniProt O04916, EC 4.2.1.3
  citrate = D-threo-isocitrate [RHEA:10336]
  Cofactors: [4Fe-4S] cluster
  Location: Cytoplasm
